Calcium regulation in cardiac cells
Pan troglodytes pathway, WikiPathways WP923
This pathway was inferred from Homo sapiens pathway WP536 (r95108)] with a 97.0% conversion rate.
Classified as: cardiovascular system disease; cardiac muscle cell; calcium/calcium-mediated signaling pathway

Calcium is a common signaling mechanism, as once it enters the cytoplasm it exerts allosteric regulatory affects on many enzymes and proteins. Calcium can act in signal transduction after influx resulting from activation of ion channels or as a second messenger caused by indirect signal transduction pathways such as G protein-coupled receptors. Movement of calcium ions from the extracellular compartment to the intracellular compartment alters membrane depolarisation. This is seen in the heart, during the plateau phase of ventricular contraction. In this example, calcium acts to maintain depolarisation of the heart.

Source: Wikipedia

How the pathway is wired (the order is not curated; it follows the arrows of the diagram):
1. Ca²⁺ leads to Ca²⁺ (with CACNA1B, CACNA1D)
2. Epinephrine leads to Adrenergic Receptor
3. Na⁺ leads to G alpha i/o/z (with CHRM4, CHRM2)
4. G alpha i/o/z leads to (KCNJ3, KCNJ5)
5. G alpha i/o/z leads to CCDC69
6. Acetylcholine leads to M1 Muscarinic Receptor
7. ADRA1D leads to GNAQ (inhibited by arrestin/GRK)
8. ADRA1D leads to G
9. ADRB3 leads to GNAS (inhibited by arrestin/GRK)
10. GNAS leads to Adenylyl Cyclases
11. GNAS leads to G bg
12. Adenylyl Cyclases leads to cAMP (also taking part, side not shown in the drawing: ATP)
13. cAMP leads to Protein Kinase A
14. Protein Kinase A inhibits IP3 Receptors
15. K⁺ leads to K⁺ (with (KCNJ3, KCNJ5))
16. PLCB3 leads to PIP2
17. PIP2 leads to IP3
18. PIP2 leads to DAG
19. IP3 leads to (CASQ1, CASQ2, CALR) (stimulated by (ITPR2, ITPR1, ITPR3))
20. IP3 leads to IP4
21. IP3 leads to IP3 Receptors (dashed line)
22. (CASQ1, CASQ2, CALR) leads to Ca²⁺ (stimulated by (ITPR2, ITPR1, ITPR3))
23. IP4 leads to IP3 Receptors
24. K⁺ leads to K⁺ (with KCNB1)
25. (CASQ1, CALR, Ca²⁺) <-> Ca²⁺ (also taking part, side not shown in the drawing: (CASQ1, CASQ2, CALR))
26. Ca²⁺ stimulates (RYR2, RYR1, RYR3)
27. (RYR2, RYR1, RYR3) leads to Ca²⁺
28. FKBP1A leads to FKBP12 (promoted by Protein Kinase A)
29. Na⁺ leads to Na⁺ (promoted by Na+/K+ ATPase (ATP1A4, ATP1B1, FXYD2, ATP1B2, ATP1B3))
30. PLN + ATP leads to PLN {P} + ADP (promoted by CaM kinase, Protein Kinase A)
31. Na⁺ leads to Na⁺ (promoted by (SLC8A1, SLC8A3))
32. Ca²⁺ + ATP leads to Ca²⁺ + (Pi, ADP) (with (ATP2A3, ATP2A2))
33. Ca²⁺ + ATP leads to Ca²⁺ + (Pi, ADP) (promoted by (ATP2B1, ATP2B3, ATP2B2))
34. Ca²⁺ <-> Ca²⁺ (with Connexin)
35. Ca²⁺ leads to Ca²⁺
36. Ca²⁺ leads to Ca²⁺ (stimulated by (CACNB1, CACNB3))
37. Ca²⁺ leads to Ca²⁺ (promoted by (SLC8A1, SLC8A3))
38. K⁺ leads to K⁺ (promoted by Na+/K+ ATPase (ATP1A4, ATP1B1, FXYD2, ATP1B2, ATP1B3))
39. Membrane Depolarization leads to (CACNB1, CACNB3)

Also drawn, without a connecting line: beta Arrestin (ARRB2, ARRB1); PLN {P}; GNAI1; GNAI2; GNAI3; GNAO1; GNAZ; GJA1 (LOC736481); GJA8; GJB1; GJA3; GJD2; GJB2; GJA4; GJA9; GJB3; GJA5; GJC2; GJB4; GJC1; GJB5; GJB6

Members (149): CACNB1, CALM1, CAMK2G, RYR2, RGS6, ADCY4, GNG2, ADCY1, CAMK2A, PRKCB, CACNA1E, GNG13, RGS1, ATP2B1, PRKACA, GNAI2, ATP2A3, ATP2B3, GJA5, PLCB3, ADRA1A, GNB4, PLN, RGS20, GJA9, CALM2, PRKACB, RYR1, CAMK4, ADCY5, PKIB, ARRB2, RGS10, ADRA1D, ADRB1, RGS14, CACNA1S, CHRM4, CHRM2, CACNA1C, GJC1, KCNB1, ADCY2, LOC736481, ITPR2, PRKAR1B, CACNA1D, CAMK2D, GNB3, CACNA1A, KCNJ3, RGS5, YWHAB, GNB5, KCNJ5, YWHAZ, YWHAH, GJA3, ITPR1, ATP2B2, GJB3, GJB4, SFN, PRKD1, GNG12, GNAQ, GNG11, PRKCD, GNG7, GJB6, GNAI3, PRKCE, RGS18, RGS7, GRK5, GNG8, PKIA, RYR3, ITPR3, ADCY8, CHRM1, RGS19, ADRA1B, CALM3, FKBP1A, GJB1, GJA8, RGS17, CASQ1, ADCY3, YWHAE, CCDC69, GNA11, GNG5, ADCY9, RGS16, SLC8A1, YWHAQ, ADCY7, GNAZ, ADRB3, GJB5, CALR, RGS11, GNGT1, PRKCZ, PRKAR1A, GNB2, PKIG, RGS4, PRKCH, PRKAR2B, PRKCQ, GNG3, PRKCA, GJC2, GNB1, CASQ2, GNAO1, SLC8A3, ATP2A2, RGS2, ARRB1, GNAS, GJB2, CACNA1B, GNAI1, CHRM3, RGS9, CHRM5, CAMK2B, GJA4, GNG4, YWHAG, CAMK1, CACNB3, PRKCG, ADCY6, GRK4, PRKAR2A, ADRB2, RGS3, GJD2, GRK6, ATP1A4, ATP1B1, FXYD2, ATP1B2, ATP1B3

Compounds: ATP (CAS 1927-31-7), Epinephrine (HMDB0000068), Na⁺ (HMDB0000588), Acetylcholine (CAS 51-84-3), Pi (HMDB0001429), IP4 (CHEBI:16783), DAG, IP3 (Chemspider 388562), ADP (CAS 58-64-0), K⁺ (HMDB0000586), Ca²⁺ (HMDB0000464), cAMP (PubChem-compound 6076), PIP2 (HMDB0010032), ADP (HMDB0001341)

Diagram labels: L-Type Ca2+ Channel; beta gamma; Repolarization; Sarcoplasmic Reticulum; Cytosol; IP3 Receptors; Na+/Ca2+ Exchanger; Dihydropyridine-Sensitive; G alpha i/o/z; Gap Junctions (Connexins)
Notes on components:
- ADCY4: There is no SwissProt entry for a full-length sequence in mouse. This EST is from the Affymetrix Murine6500 chip.
- ADCY5: There is no SwissProt entry for a full-length sequence in mouse. This EST is from the Affymetrix Murine6500 chip.
- DAG: DAG = aspartate-alanine-glycine
- ADCY2: There is no SwissProt entry for a full-length sequence in mouse. This EST is from the Affymetrix Murine6500 chip.
- YWHAZ: PMID: 9861170 PMID: 1317796
- PRKCE: This EST is listed on the Affymetrix Murine6500 chip. The SwissProt entry name is KPCE MOUSE.
References:
- Marks AR (2003) Calcium and the heart: a question of life and death. J Clin Invest. PMID 12618512